bloc1s2 (ZFIN:ZDB-GENE-050809-129)
GO-CAM causal activity model. Organism: Danio rerio.

Annotated activities:
- bloc1s2 acts causally upstream of or within negative regulation of lymphoid progenitor cell differentiation [mutant phenotype: PMID 27719760]
- bloc1s2 acts causally upstream of or within positive regulation of myeloid progenitor cell differentiation [mutant phenotype: PMID 27719760]
- bloc1s2 acts causally upstream of or within negative regulation of Notch signaling pathway [mutant phenotype: PMID 27719760]
- bloc1s2 acts causally upstream of or within positive regulation of hematopoietic stem cell differentiation [mutant phenotype: PMID 27719760]